Late signaling events in de novo cytokine/chemokine production
Vesicular Trafficking and Signaling for Cytokine and Chemokine Secretion in Mast Cells. Ulrich Blank, et al. Front Immunol. 2014;5:453. PMC4170139, F4

Late signaling events in de novo cytokine/chemokine production. Stimulation of different membrane receptors lead to the activation of transcription factors, modulators of mRNA turnover, and effectors of ribosome activity that provoke long-lasting secretion of lymphokines in mast cells. After FcεRI triggering with IgE/antigen (Ag) complexes, Lyn and Fyn tyrosine kinases become activated and phosphorylate ITAMs from β and γ chains of the receptor. Further activation of Syk kinase leads to the phosphorylation of a number of adapters (such as LAT and NTAL) and enzymes (such as BTK and PLCγ). Enzymes and adapters form different macromolecular aggregates leading to the activation of different signaling pathways. PLCγ activation is connected with PKCα/β-dependent events through the generation of DAG and IP3. PKCα/β connect FcεRI triggering with IKK activation and IκB degradation, leading to nuclear translocation of NFκB. IP3-sensitive calcium release from intracellular stores lead to the activation of a store-operated Ca2+ entry (SOCE). IgE/Ag stimulation initiates also a receptor-operated Ca2+ entry (ROCE). Calcium increase allows calcineurin-dependent dephosphorylation and nuclear translocation of NFAT. On the other hand, Fyn-PI3K pathway leads to the activation of IKK and NFκB-dependent transcription but also triggers AKT, which controls mTor kinase and the initiation of protein translation by S6K and 4E-BP1. Activation of MAPK provokes the activation of AP-1 transcription factor but also modifies cytokine mRNA turnover through the modulation of mRNA-binding proteins such as HUR and Tristetraprolin (TTP). Binding of monomeric IgE to FcεRI induces mTor-dependent changes on 4E-BP1 phosphorylation leading to modifications on cap-dependent protein translation. Stimulation of toll-like receptor 4 (TLR4) leads to NFκB-mediated transcription by the MyD88/Mal-dependent pathway, which renders IKK activation after the TRAF-6/TAK1 axis. IKK, either activated by FcεRI or TLR4 receptors, phosphorylates SNAP-23 facilitating secretion. Also, IKK triggering (together with some calcium-dependent signals) modulates HIF1-α-dependent transcription. Once translated, cytokines and angiogenic factors are secreted for variable periods of time utilizing specific vesicle carriers. See text for details.

Candidate Homo sapiens genes, from OCR of the figure and alias matching: FYN, LYN, PDK1, SYK, GAB2, MYD88, GRB2, MAL, TRAF6, BCL10, MTOR, TNF, LAT
